Reactions and enzymes of one metabolic pathway
1. zeaxanthin + O2 = (3R)-11-cis-3-hydroxyretinal + (3R)-all-trans-3-hydroxyretinal
   enzyme: carotenoid isomerooxygenase (EC 1.13.11.65)
   note: natural substrates
   ids: MetaCyc RXN-13355; BRENDA BR50249
2. retinoid-binding protein + (3R)-11-cis-3-hydroxyretinal = (3R)-11-cis-3-hydroxyretinal-[retinoid-binding protein]
   enzyme: no enzyme assigned
   note: natural substrates, protein
   ids: MetaCyc RXN-13356
3. retinoid-binding protein + (3R)-all-trans-3-hydroxyretinal = (3R)-all-trans-3-hydroxyretinal-[retinoid-binding protein]
   enzyme: no enzyme assigned
   note: natural substrates, protein
   ids: MetaCyc RXN-13357
4. (3R)-all-trans-3-hydroxyretinol-[retinoid-binding protein] + NADP+ = (3R)-all-trans-3-hydroxyretinal-[retinoid-binding protein] + NADPH + H+
   enzyme:  (EC 1.1.1)
   note: natural substrates, protein
   ids: MetaCyc RXN-13358
5. (3R)-all-trans-3-hydroxyretinol-[retinoid-binding protein] = (3S)-all-trans-3-hydroxyretinol-[retinoid-binding protein]
   enzyme:  (EC 5.1.2)
   note: natural substrates, protein
   ids: MetaCyc RXN-13366
6. (3S)-all-trans-3-hydroxyretinol-[retinoid-binding protein] = (3S)-11-cis-3-hydroxyretinol-[retinoid-binding protein]
   enzyme:  (EC 5.3.3)
   note: natural substrates, protein
   ids: MetaCyc RXN-13359
7. (3S)-11-cis-3-hydroxyretinol-[retinoid-binding protein] + NADP+ = (3S)-11-cis-3-hydroxyretinal-[retinoid-binding protein] + NADPH + H+
   enzyme:  (EC 1.1.1)
   note: natural substrates, protein
   ids: MetaCyc RXN-13361
Gene names in square brackets are Swiss-Prot proteins with that EC number.

Pathway: 11-cis-3-hydroxyretinal biosynthesis (MetaCyc pathway; reactions matched in BKMS-react)